Reaction: NADH + 4-hydroxy-2-methyl-3-oxo-4-[(2E,6E)-farnesyl]-3,4-dihydroquinoline 1-oxide + H(+) = 3,4-dihydroxy-2-methyl-4-[(2E,6E)-farnesyl]-3,4-dihydroquinoline 1-oxide + NAD(+)
Mass and charge balanced.
Compounds:
- NADH (MNXM10; chebi:57945), C21H27N7O14P2, charge -2, SMILES NC(=O)C1=CN([C@@H]2O[C@H](COP(=O)([O-])OP(=O)([O-])OC[C@H]3O[C@@H](N4C=NC5=C4N=CN=C5N)[C@H](O)[C@@H]3O)[C@@H](O)[C@H]2O)C=CC1
- 4-hydroxy-2-methyl-3-oxo-4-[(2E,6E)-farnesyl]-3,4-dihydroquinoline 1-oxide (MNXM162275; chebi:90785), C25H33NO3, charge 0, SMILES CC(C)=CCC/C(C)=C/CC/C(C)=C/CC1(O)C(=O)C(C)=[N+]([O-])C2=C1C=CC=C2
- H(+) (MNXM1; mnx:PROTON), H, charge 1, SMILES [H+]
- 3,4-dihydroxy-2-methyl-4-[(2E,6E)-farnesyl]-3,4-dihydroquinoline 1-oxide (MNXM162452; chebi:90786), C25H35NO3, charge 0, SMILES CC(C)=CCC/C(C)=C/CC/C(C)=C/CC1(O)C2=C(C=CC=C2)[N+]([O-])=C(C)C1O
- NAD(+) (MNXM8; chebi:57540), C21H26N7O14P2, charge -1, SMILES NC(=O)C1=CC=C[N+]([C@@H]2O[C@H](COP(=O)([O-])OP(=O)([O-])OC[C@H]3O[C@@H](N4C=NC5=C4N=CN=C5N)[C@H](O)[C@@H]3O)[C@@H](O)[C@H]2O)=C1

The same reaction in each source database:
- KEGG: 3,4-Dihydroxy-2-methy-4-[(2E,6E)-farnesyl]-3,4-dihydroquinoline 1-oxide + NAD+ <=> 4-Hydroxy-2-methyl-3-oxo-4-[(2E,6E)-farnesyl]-3,4-dihydroquinoline 1-oxide + NADH + H+
- Rhea: 3,4-dihydroxy-2-methyl-4-[(2E,6E)-farnesyl]-3,4-dihydroquinoline 1-oxide + NAD(+) = 4-hydroxy-2-methyl-3-oxo-4-[(2E,6E)-farnesyl]-3,4-dihydroquinoline 1-oxide + NADH + H(+)

Names: aurachin B dehydrogenase
EC numbers: 1.1.1.394 (aurachin B dehydrogenase)
Source identifiers: KEGG R11147, Rhea 48728
MetaNetX MNXR114446
